manganese chloride (part 4 of 21)
Homo sapiens, Comparative Toxicogenomics Database, MeSH C025340

- [[sodium arsenite results in increased abundance of Arsenic] co-treated with [manganese chloride results in increased abundance of Manganese]] results in decreased expression of CDKAL1 mRNA (PMID 39836092)
- [manganese chloride results in increased abundance of Manganese] which results in increased expression of CDKL5 mRNA (PMID 39836092)
- [[sodium arsenite results in increased abundance of Arsenic] co-treated with [manganese chloride results in increased abundance of Manganese]] results in increased expression of CDKL5 mRNA (PMID 39836092)
- [manganese chloride results in increased abundance of Manganese] which results in increased expression of CDKN2AIPNL mRNA (PMID 39836092)
- [manganese chloride results in increased abundance of Manganese] which results in decreased expression of CDKN2C mRNA (PMID 39836092)
- [[sodium arsenite results in increased abundance of Arsenic] co-treated with [manganese chloride results in increased abundance of Manganese]] results in decreased expression of CDKN2C mRNA (PMID 39836092)
- [[sodium arsenite results in increased abundance of Arsenic] co-treated with [manganese chloride results in increased abundance of Manganese]] results in decreased expression of CDON mRNA (PMID 39836092)
- [manganese chloride results in increased abundance of Manganese] which results in increased expression of CEBPB mRNA (PMID 39836092)
- [[sodium arsenite results in increased abundance of Arsenic] co-treated with [manganese chloride results in increased abundance of Manganese]] results in increased expression of CEBPB mRNA (PMID 39836092)
- [[sodium arsenite results in increased abundance of Arsenic] co-treated with [manganese chloride results in increased abundance of Manganese]] results in decreased expression of CENATAC mRNA (PMID 39836092)
- [manganese chloride results in increased abundance of Manganese] which results in decreased expression of CENPF mRNA (PMID 39836092)
- [[sodium arsenite results in increased abundance of Arsenic] co-treated with [manganese chloride results in increased abundance of Manganese]] results in decreased expression of CENPF mRNA (PMID 39836092)
- [manganese chloride results in increased abundance of Manganese] which results in increased expression of CENPH mRNA (PMID 39836092)
- [manganese chloride results in increased abundance of Manganese] which results in increased expression of CENPI mRNA (PMID 39836092)
- [[sodium arsenite results in increased abundance of Arsenic] co-treated with [manganese chloride results in increased abundance of Manganese]] results in decreased expression of CENPM mRNA (PMID 39836092)
- [manganese chloride results in increased abundance of Manganese] which results in increased expression of CEP120 mRNA (PMID 39836092)
- [[sodium arsenite results in increased abundance of Arsenic] co-treated with [manganese chloride results in increased abundance of Manganese]] results in decreased expression of CEP135 mRNA (PMID 39836092)
- [manganese chloride results in increased abundance of Manganese] which results in increased expression of CEP152 mRNA (PMID 39836092)
- [manganese chloride results in increased abundance of Manganese] which results in decreased expression of CEP170 mRNA (PMID 39836092)
- [[sodium arsenite results in increased abundance of Arsenic] co-treated with [manganese chloride results in increased abundance of Manganese]] results in decreased expression of CEP19 mRNA (PMID 39836092)
- [[sodium arsenite results in increased abundance of Arsenic] co-treated with [manganese chloride results in increased abundance of Manganese]] results in decreased expression of CEP44 mRNA (PMID 39836092)
- [[sodium arsenite results in increased abundance of Arsenic] co-treated with [manganese chloride results in increased abundance of Manganese]] results in decreased expression of CEP63 mRNA (PMID 39836092)
- [[sodium arsenite results in increased abundance of Arsenic] co-treated with [manganese chloride results in increased abundance of Manganese]] results in decreased expression of CEP70 mRNA (PMID 39836092)
- [manganese chloride results in increased abundance of Manganese] which results in increased expression of CEP72 mRNA (PMID 39836092)
- [[sodium arsenite results in increased abundance of Arsenic] co-treated with [manganese chloride results in increased abundance of Manganese]] results in decreased expression of CEP78 mRNA (PMID 39836092)
- [manganese chloride results in increased abundance of Manganese] which results in decreased expression of CERK mRNA (PMID 39836092)
- [[sodium arsenite results in increased abundance of Arsenic] co-treated with [manganese chloride results in increased abundance of Manganese]] results in increased expression of CERS2 mRNA (PMID 39836092)
- [[sodium arsenite results in increased abundance of Arsenic] co-treated with [manganese chloride results in increased abundance of Manganese]] results in increased expression of CERS6 mRNA (PMID 39836092)
- [manganese chloride results in increased abundance of Manganese] which results in decreased expression of CERT1 mRNA (PMID 39836092)
- [[sodium arsenite results in increased abundance of Arsenic] co-treated with [manganese chloride results in increased abundance of Manganese]] results in decreased expression of CERT1 mRNA (PMID 39836092)
- [manganese chloride results in increased abundance of Manganese] which results in decreased expression of CFAP68 mRNA (PMID 39836092)
- manganese chloride inhibits the reaction [CGB3 protein results in increased abundance of Testosterone] (PMID 12699903)
- manganese chloride inhibits the reaction [CGB3 protein results in increased expression of STAR protein] (PMID 12699903)
- [manganese chloride results in increased abundance of Manganese] which results in increased expression of CGRRF1 mRNA (PMID 39836092)
- [[sodium arsenite results in increased abundance of Arsenic] co-treated with [manganese chloride results in increased abundance of Manganese]] results in increased expression of CHAC1 mRNA (PMID 39836092)
- [[sodium arsenite results in increased abundance of Arsenic] co-treated with [manganese chloride results in increased abundance of Manganese]] results in decreased expression of CHAF1A mRNA (PMID 39836092)
- [manganese chloride results in increased abundance of Manganese] which results in decreased expression of CHD3 mRNA (PMID 39836092)
- [[sodium arsenite results in increased abundance of Arsenic] co-treated with [manganese chloride results in increased abundance of Manganese]] results in decreased expression of CHD3 mRNA (PMID 39836092)
- [manganese chloride results in increased abundance of Manganese] which results in decreased expression of CHD7 mRNA (PMID 39836092)
- [[sodium arsenite results in increased abundance of Arsenic] co-treated with [manganese chloride results in increased abundance of Manganese]] results in increased expression of CHID1 mRNA (PMID 39836092)
- [[sodium arsenite results in increased abundance of Arsenic] co-treated with [manganese chloride results in increased abundance of Manganese]] results in increased expression of CHMP2B mRNA (PMID 39836092)
- [manganese chloride results in increased abundance of Manganese] which results in decreased expression of CHMP7 mRNA (PMID 39836092)
- [[sodium arsenite results in increased abundance of Arsenic] co-treated with [manganese chloride results in increased abundance of Manganese]] results in increased expression of CHORDC1 mRNA (PMID 39836092)
- [[sodium arsenite results in increased abundance of Arsenic] co-treated with [manganese chloride results in increased abundance of Manganese]] results in decreased expression of CHST1 mRNA (PMID 39836092)
- [manganese chloride results in increased abundance of Manganese] which results in increased expression of CHST12 mRNA (PMID 39836092)
- [[sodium arsenite results in increased abundance of Arsenic] co-treated with [manganese chloride results in increased abundance of Manganese]] results in increased expression of CHST15 mRNA (PMID 39836092)
- [[sodium arsenite results in increased abundance of Arsenic] co-treated with [manganese chloride results in increased abundance of Manganese]] results in decreased expression of CHTF8 mRNA (PMID 39836092)
- [manganese chloride results in increased abundance of Manganese] which results in increased expression of CHUK mRNA (PMID 39836092)
- [[sodium arsenite results in increased abundance of Arsenic] co-treated with [manganese chloride results in increased abundance of Manganese]] results in increased expression of CHUK mRNA (PMID 39836092)
- [manganese chloride results in increased abundance of Manganese] which results in increased expression of CIAO2A mRNA (PMID 39836092)
- [[sodium arsenite results in increased abundance of Arsenic] co-treated with [manganese chloride results in increased abundance of Manganese]] results in increased expression of CIAO2A mRNA (PMID 39836092)
- [manganese chloride results in increased abundance of Manganese] which results in increased expression of CIART mRNA (PMID 39836092)
- [manganese chloride results in increased abundance of Manganese] which results in increased expression of CIBAR1 mRNA (PMID 39836092)
- [[sodium arsenite results in increased abundance of Arsenic] co-treated with [manganese chloride results in increased abundance of Manganese]] results in increased expression of CIBAR1 mRNA (PMID 39836092)
- [manganese chloride results in increased abundance of Manganese] which results in increased expression of CILK1 mRNA (PMID 39836092)
- [[sodium arsenite results in increased abundance of Arsenic] co-treated with [manganese chloride results in increased abundance of Manganese]] results in increased expression of CILK1 mRNA (PMID 39836092)
- [[sodium arsenite results in increased abundance of Arsenic] co-treated with [manganese chloride results in increased abundance of Manganese]] results in increased expression of CINP mRNA (PMID 39836092)
- [[sodium arsenite results in increased abundance of Arsenic] co-treated with [manganese chloride results in increased abundance of Manganese]] results in decreased expression of CIRBP mRNA (PMID 39836092)
- [[sodium arsenite results in increased abundance of Arsenic] co-treated with [manganese chloride results in increased abundance of Manganese]] results in increased expression of CISD3 mRNA (PMID 39836092)
- [[sodium arsenite results in increased abundance of Arsenic] co-treated with [manganese chloride results in increased abundance of Manganese]] results in decreased expression of CITED2 mRNA (PMID 39836092)
- [manganese chloride results in increased abundance of Manganese] which results in increased expression of CKB mRNA (PMID 39836092)
- [manganese chloride results in increased abundance of Manganese] which results in increased expression of CKMT1A mRNA (PMID 39836092)
- [[sodium arsenite results in increased abundance of Arsenic] co-treated with [manganese chloride results in increased abundance of Manganese]] results in increased expression of CKMT1A mRNA (PMID 39836092)
- [[sodium arsenite results in increased abundance of Arsenic] co-treated with [manganese chloride results in increased abundance of Manganese]] results in increased expression of CLCF1 mRNA (PMID 39836092)
- [manganese chloride results in increased abundance of Manganese] which results in increased expression of CLCN3 mRNA (PMID 39836092)
- [[sodium arsenite results in increased abundance of Arsenic] co-treated with [manganese chloride results in increased abundance of Manganese]] results in decreased expression of CLCN6 mRNA (PMID 39836092)
- [[sodium arsenite results in increased abundance of Arsenic] co-treated with [manganese chloride results in increased abundance of Manganese]] results in increased expression of CLDN12 mRNA (PMID 39836092)
- [manganese chloride results in increased abundance of Manganese] which results in decreased expression of CLGN mRNA (PMID 39836092)
- [[sodium arsenite results in increased abundance of Arsenic] co-treated with [manganese chloride results in increased abundance of Manganese]] results in decreased expression of CLGN mRNA (PMID 39836092)
- [manganese chloride results in increased abundance of Manganese] which results in decreased expression of CLIP2 mRNA (PMID 39836092)
- [[sodium arsenite results in increased abundance of Arsenic] co-treated with [manganese chloride results in increased abundance of Manganese]] results in decreased expression of CLIP2 mRNA (PMID 39836092)
- [manganese chloride results in increased abundance of Manganese] which results in increased expression of CLIP4 mRNA (PMID 39836092)
- [[sodium arsenite results in increased abundance of Arsenic] co-treated with [manganese chloride results in increased abundance of Manganese]] results in increased expression of CLIP4 mRNA (PMID 39836092)
- [manganese chloride results in increased abundance of Manganese] which results in increased expression of CLMP mRNA (PMID 39836092)
- [[sodium arsenite results in increased abundance of Arsenic] co-treated with [manganese chloride results in increased abundance of Manganese]] results in increased expression of CLMP mRNA (PMID 39836092)
- [manganese chloride results in increased abundance of Manganese] which results in decreased expression of CLN5 mRNA (PMID 39836092)
- [[sodium arsenite results in increased abundance of Arsenic] co-treated with [manganese chloride results in increased abundance of Manganese]] results in decreased expression of CLN5 mRNA (PMID 39836092)
- [[sodium arsenite results in increased abundance of Arsenic] co-treated with [manganese chloride results in increased abundance of Manganese]] results in increased expression of CLN8 mRNA (PMID 39836092)
- [[sodium arsenite results in increased abundance of Arsenic] co-treated with [manganese chloride results in increased abundance of Manganese]] results in increased expression of CLPP mRNA (PMID 39836092)
- [[sodium arsenite results in increased abundance of Arsenic] co-treated with [manganese chloride results in increased abundance of Manganese]] results in increased expression of CLPTM1 mRNA (PMID 39836092)
- [manganese chloride results in increased abundance of Manganese] which results in decreased expression of CLSTN1 mRNA (PMID 39836092)
- [[sodium arsenite results in increased abundance of Arsenic] co-treated with [manganese chloride results in increased abundance of Manganese]] results in decreased expression of CLSTN1 mRNA (PMID 39836092)
- [manganese chloride results in increased abundance of Manganese] which results in decreased expression of CLSTN3 mRNA (PMID 39836092)
- [[sodium arsenite results in increased abundance of Arsenic] co-treated with [manganese chloride results in increased abundance of Manganese]] results in decreased expression of CLSTN3 mRNA (PMID 39836092)
- [manganese chloride results in increased abundance of Manganese] which results in increased expression of CLTB mRNA (PMID 39836092)
- [[sodium arsenite results in increased abundance of Arsenic] co-treated with [manganese chloride results in increased abundance of Manganese]] results in increased expression of CLTB mRNA (PMID 39836092)
- [manganese chloride results in increased abundance of Manganese] which results in decreased expression of CMIP mRNA (PMID 39836092)
- [manganese chloride results in increased abundance of Manganese] which results in decreased expression of CMTM3 mRNA (PMID 39836092)
- [manganese chloride results in increased abundance of Manganese] which results in increased expression of CMTM6 mRNA (PMID 39836092)
- [[sodium arsenite results in increased abundance of Arsenic] co-treated with [manganese chloride results in increased abundance of Manganese]] results in increased expression of CMTM6 mRNA (PMID 39836092)
- [[sodium arsenite results in increased abundance of Arsenic] co-treated with [manganese chloride results in increased abundance of Manganese]] results in increased expression of CMTM7 mRNA (PMID 39836092)
- [manganese chloride results in increased abundance of Manganese] which results in increased expression of CMTR2 mRNA (PMID 39836092)
- [[sodium arsenite results in increased abundance of Arsenic] co-treated with [manganese chloride results in increased abundance of Manganese]] results in increased expression of CNEP1R1 mRNA (PMID 39836092)
- [[sodium arsenite results in increased abundance of Arsenic] co-treated with [manganese chloride results in increased abundance of Manganese]] results in decreased expression of CNIH2 mRNA (PMID 39836092)
- [[sodium arsenite results in increased abundance of Arsenic] co-treated with [manganese chloride results in increased abundance of Manganese]] results in decreased expression of CNKSR2 mRNA (PMID 39836092)
- [[sodium arsenite results in increased abundance of Arsenic] co-treated with [manganese chloride results in increased abundance of Manganese]] results in decreased expression of CNKSR3 mRNA (PMID 39836092)
- [manganese chloride results in increased abundance of Manganese] which results in increased expression of CNNM4 mRNA (PMID 39836092)
- [[sodium arsenite results in increased abundance of Arsenic] co-treated with [manganese chloride results in increased abundance of Manganese]] results in increased expression of CNNM4 mRNA (PMID 39836092)
- [manganese chloride results in increased abundance of Manganese] which results in increased expression of CNOT11 mRNA (PMID 39836092)
- [[sodium arsenite results in increased abundance of Arsenic] co-treated with [manganese chloride results in increased abundance of Manganese]] results in increased expression of CNOT11 mRNA (PMID 39836092)
- [[sodium arsenite results in increased abundance of Arsenic] co-treated with [manganese chloride results in increased abundance of Manganese]] results in decreased expression of CNPY3 mRNA (PMID 39836092)
- [[sodium arsenite results in increased abundance of Arsenic] co-treated with [manganese chloride results in increased abundance of Manganese]] results in decreased expression of CNTLN mRNA (PMID 39836092)
- [manganese chloride results in increased abundance of Manganese] which results in decreased expression of CNTNAP3 mRNA (PMID 39836092)
- [[sodium arsenite results in increased abundance of Arsenic] co-treated with [manganese chloride results in increased abundance of Manganese]] results in decreased expression of CNTNAP3 mRNA (PMID 39836092)
- [manganese chloride results in increased abundance of Manganese] which results in decreased expression of CNTNAP3B mRNA (PMID 39836092)
- [[sodium arsenite results in increased abundance of Arsenic] co-treated with [manganese chloride results in increased abundance of Manganese]] results in decreased expression of CNTNAP3B mRNA (PMID 39836092)
- [[sodium arsenite results in increased abundance of Arsenic] co-treated with [manganese chloride results in increased abundance of Manganese]] results in decreased expression of CNTROB mRNA (PMID 39836092)
- [manganese chloride results in increased abundance of Manganese] which results in increased expression of COA6 mRNA (PMID 39836092)
- [[sodium arsenite results in increased abundance of Arsenic] co-treated with [manganese chloride results in increased abundance of Manganese]] results in increased expression of COA6 mRNA (PMID 39836092)
- [[sodium arsenite results in increased abundance of Arsenic] co-treated with [manganese chloride results in increased abundance of Manganese]] results in increased expression of COA7 mRNA (PMID 39836092)
- [manganese chloride results in increased abundance of Manganese] which results in increased expression of COASY mRNA (PMID 39836092)
- [[sodium arsenite results in increased abundance of Arsenic] co-treated with [manganese chloride results in increased abundance of Manganese]] results in increased expression of COASY mRNA (PMID 39836092)
- [[sodium arsenite results in increased abundance of Arsenic] co-treated with [manganese chloride results in increased abundance of Manganese]] results in decreased expression of COG4 mRNA (PMID 39836092)
- [manganese chloride results in increased abundance of Manganese] which results in increased expression of COG5 mRNA (PMID 39836092)
- [manganese chloride results in increased abundance of Manganese] which results in decreased expression of COL12A1 mRNA (PMID 39836092)
- [[sodium arsenite results in increased abundance of Arsenic] co-treated with [manganese chloride results in increased abundance of Manganese]] results in decreased expression of COL12A1 mRNA (PMID 39836092)
- [manganese chloride results in increased abundance of Manganese] which results in decreased expression of COL1A1 mRNA (PMID 39836092)
- [manganese chloride results in increased abundance of Manganese] which results in decreased expression of COL1A2 mRNA (PMID 39836092)
- [[sodium arsenite results in increased abundance of Arsenic] co-treated with [manganese chloride results in increased abundance of Manganese]] results in increased expression of COL4A1 mRNA (PMID 39836092)
- [manganese chloride results in increased abundance of Manganese] which results in decreased expression of COL5A1 mRNA (PMID 39836092)
- [manganese chloride results in increased abundance of Manganese] which results in decreased expression of COL6A1 mRNA (PMID 39836092)
- [[sodium arsenite results in increased abundance of Arsenic] co-treated with [manganese chloride results in increased abundance of Manganese]] results in decreased expression of COL6A3 mRNA (PMID 39836092)
- [[sodium arsenite results in increased abundance of Arsenic] co-treated with [manganese chloride results in increased abundance of Manganese]] results in decreased expression of COLEC12 mRNA (PMID 39836092)
- [[sodium arsenite results in increased abundance of Arsenic] co-treated with [manganese chloride results in increased abundance of Manganese]] results in increased expression of COPS2 mRNA (PMID 39836092)
- [[sodium arsenite results in increased abundance of Arsenic] co-treated with [manganese chloride results in increased abundance of Manganese]] results in decreased expression of COQ10A mRNA (PMID 39836092)
- [[sodium arsenite results in increased abundance of Arsenic] co-treated with [manganese chloride results in increased abundance of Manganese]] results in decreased expression of COQ2 mRNA (PMID 39836092)
- [manganese chloride results in increased abundance of Manganese] which results in decreased expression of COQ4 mRNA (PMID 39836092)
- [[sodium arsenite results in increased abundance of Arsenic] co-treated with [manganese chloride results in increased abundance of Manganese]] results in decreased expression of COQ7 mRNA (PMID 39836092)
- [[sodium arsenite results in increased abundance of Arsenic] co-treated with [manganese chloride results in increased abundance of Manganese]] results in decreased expression of CORO2A mRNA (PMID 39836092)
- [manganese chloride results in increased abundance of Manganese] which results in increased expression of COX6B1 mRNA (PMID 39836092)
- [[sodium arsenite results in increased abundance of Arsenic] co-treated with [manganese chloride results in increased abundance of Manganese]] results in decreased expression of CPA4 mRNA (PMID 39836092)
- [manganese chloride results in increased abundance of Manganese] which results in decreased expression of CPAP mRNA (PMID 39836092)
- [[sodium arsenite results in increased abundance of Arsenic] co-treated with [manganese chloride results in increased abundance of Manganese]] results in increased expression of CPNE3 mRNA (PMID 39836092)
- [[sodium arsenite results in increased abundance of Arsenic] co-treated with [manganese chloride results in increased abundance of Manganese]] results in decreased expression of CPOX mRNA (PMID 39836092)
- [manganese chloride results in increased abundance of Manganese] which results in increased expression of CPPED1 mRNA (PMID 39836092)
- [manganese chloride results in increased abundance of Manganese] which results in decreased expression of CPT1B mRNA (PMID 39836092)
- [manganese chloride results in increased abundance of Manganese] which results in decreased expression of CPT2 mRNA (PMID 39836092)
- [[sodium arsenite results in increased abundance of Arsenic] co-treated with [manganese chloride results in increased abundance of Manganese]] results in decreased expression of CPT2 mRNA (PMID 39836092)
- [manganese chloride results in increased abundance of Manganese] which results in increased expression of CPTP mRNA (PMID 39836092)
- [[sodium arsenite results in increased abundance of Arsenic] co-treated with [manganese chloride results in increased abundance of Manganese]] results in increased expression of CPTP mRNA (PMID 39836092)
- [[sodium arsenite results in increased abundance of Arsenic] co-treated with [manganese chloride results in increased abundance of Manganese]] results in increased expression of CRAMP1 mRNA (PMID 39836092)
- [manganese chloride results in increased abundance of Manganese] which results in decreased expression of CREB1 protein (PMID 32659473)
- NTF3 protein inhibits the reaction [[manganese chloride results in increased abundance of Manganese] which results in decreased phosphorylation of CREB1 protein] (PMID 31676349)
- [manganese chloride results in increased abundance of Manganese] which results in increased expression of CREB3 mRNA (PMID 39836092)
- [manganese chloride results in increased abundance of Manganese] which results in increased expression of CREB3L1 mRNA (PMID 39836092)
- [manganese chloride results in increased abundance of Manganese] which results in increased expression of CREB5 mRNA (PMID 39836092)
- [[sodium arsenite results in increased abundance of Arsenic] co-treated with [manganese chloride results in increased abundance of Manganese]] results in increased expression of CREB5 mRNA (PMID 39836092)
- [[sodium arsenite results in increased abundance of Arsenic] co-treated with [manganese chloride results in increased abundance of Manganese]] results in increased expression of CREG1 mRNA (PMID 39836092)
- [manganese chloride results in increased abundance of Manganese] which results in increased expression of CREM mRNA (PMID 39836092)
- [[sodium arsenite results in increased abundance of Arsenic] co-treated with [manganese chloride results in increased abundance of Manganese]] results in increased expression of CREM mRNA (PMID 39836092)
- [[sodium arsenite results in increased abundance of Arsenic] co-treated with [manganese chloride results in increased abundance of Manganese]] results in increased expression of CRIPT mRNA (PMID 39836092)
- [[sodium arsenite results in increased abundance of Arsenic] co-treated with [manganese chloride results in increased abundance of Manganese]] results in decreased expression of CRISPLD1 mRNA (PMID 39836092)
- [[sodium arsenite results in increased abundance of Arsenic] co-treated with [manganese chloride results in increased abundance of Manganese]] results in decreased expression of CRISPLD2 mRNA (PMID 39836092)
- [[sodium arsenite results in increased abundance of Arsenic] co-treated with [manganese chloride results in increased abundance of Manganese]] results in decreased expression of CRLF1 mRNA (PMID 39836092)
- [[sodium arsenite results in increased abundance of Arsenic] co-treated with [manganese chloride results in increased abundance of Manganese]] results in increased expression of CROCC mRNA (PMID 39836092)
- [[sodium arsenite results in increased abundance of Arsenic] co-treated with [manganese chloride results in increased abundance of Manganese]] results in increased expression of CROT mRNA (PMID 39836092)
- [[sodium arsenite results in increased abundance of Arsenic] co-treated with [manganese chloride results in increased abundance of Manganese]] results in increased expression of CRYGN mRNA (PMID 39836092)
- [manganese chloride results in increased abundance of Manganese] which results in decreased expression of CSAD mRNA (PMID 39836092)
- [[sodium arsenite results in increased abundance of Arsenic] co-treated with [manganese chloride results in increased abundance of Manganese]] results in decreased expression of CSAD mRNA (PMID 39836092)
- [manganese chloride results in increased abundance of Manganese] which results in increased expression of CSF1 mRNA (PMID 39836092)
- [[sodium arsenite results in increased abundance of Arsenic] co-treated with [manganese chloride results in increased abundance of Manganese]] results in increased expression of CSF1 mRNA (PMID 39836092)
- manganese chloride promotes the reaction [SNCA protein results in increased expression of CSF2 mRNA] (PMID 28539244)
- [manganese chloride results in increased abundance of Manganese] which results in decreased expression of CSK mRNA (PMID 39836092)
- [manganese chloride results in increased abundance of Manganese] which results in increased expression of CSNK1E mRNA (PMID 39836092)
- [[sodium arsenite results in increased abundance of Arsenic] co-treated with [manganese chloride results in increased abundance of Manganese]] results in increased expression of CSNK1E mRNA (PMID 39836092)
- [manganese chloride results in increased abundance of Manganese] which results in increased expression of CSNK1G3 mRNA (PMID 39836092)
- [[sodium arsenite results in increased abundance of Arsenic] co-treated with [manganese chloride results in increased abundance of Manganese]] results in increased expression of CSNK1G3 mRNA (PMID 39836092)
- [[sodium arsenite results in increased abundance of Arsenic] co-treated with [manganese chloride results in increased abundance of Manganese]] results in increased expression of CSRNP2 mRNA (PMID 39836092)
- [manganese chloride results in increased abundance of Manganese] which results in decreased expression of CSRP2 mRNA (PMID 39836092)
